Endotoxins
Sus scrofa, Comparative Toxicogenomics Database, MeSH D004731

Endotoxins results in increased expression of mRNA:
- IL6, TNF (PMID 7505533)

Endotoxins results in increased expression of protein:
- IL6, TNF (PMID 7505533)
